Candidate Homo sapiens genes, from OCR of the figure and alias matching: AKT3, AKT1, AKT2

Caption: Both wildtype virus (wt; black) and ORF4 mutant virus (ΔORF4; grey) initially activate – in an ORF4-independent manner – the Akt pathway (a). After being endocytosed, the wt virus is able to maintain the activation of Akt in an ORF4-dependent manner which aids to leave the endosome rather quickly (b). In contrast, due to the lack of ORF4, ORF4 mutant virus is trapped much longer in the endosome and escapes with delay, most likely by additional, ORF4-independent mechanisms (c).
Paper: A Gammaherpesvirus Complement Regulatory Protein Promotes Initiation of Infection by Activation of Protein Kinase Akt/PKB. Beatrix Steer, et al. PLoS One. 2010;5(7):e11672. PMC2908122, F8
Pathway figure: A Gammaherpesvirus Complement Regulatory Protein Promotes Initiation of Infection by Activation of Protein Kinase Akt/PKB
